Curated chemical-gene interactions, Comparative Toxicogenomics Database (part 1 of 2)
Organism: Mus musculus

The compound results in increased expression of mRNA:
- Acta1, Angpt1 (PMID 18502941)
- Fos, Jun (PMID 16690042)
- Ccn1 (PMID 15117851)
- Myh7 (PMID 16603706)
- Ncf1 (PMID 14656924)
- Nppa (PMID 11299230)
- Nppb (PMID 11804996)
- Ppp3cb (PMID 16024800)
- Serpine1 (PMID 15850565)
- Tnfsf11 (PMID 17306214)

The compound results in increased expression of protein:
- Angpt1 (PMID 18502941)
- Ccn1 (PMID 15117851)
- Fos (PMID 15059776)
- Nppa (PMID 10679475)
- Rcan1 (PMID 18025526)
- Tnfaip3 (PMID 12900338)

The compound results in increased activity of protein:
- Mapk1, Mapk3 (PMID 19002953)
- Mef2c, Prkd1 (PMID 19124542)
- Itpr2 (PMID 15201137)

The compound results in increased phosphorylation of protein:
- Mapk1, Mapk3 (PMID 10660688)
- Akt1 (PMID 10679475)
- Mylk3 (PMID 18202317)

The compound affects the localization of protein:
- Ier3 (PMID 11934837)
- Prkce (PMID 12003851)
- Prkd1 (PMID 19124542)

The compound results in increased localization of protein:
- Prkca, Prkce (PMID 18487437)
- Nfatc3 (PMID 15939815)

The compound results in decreased expression of mRNA:
- Hey2 (PMID 16603706)
- Jund (PMID 16690042)

Interactions in context:
- ANGPT1 protein inhibits the reaction [the compound results in increased expression of ACTA1 mRNA] (PMID 18502941)
- EGR1 protein affects the reaction [[the compound co-treated with Isoproterenol] results in increased expression of ACTA1 mRNA] (PMID 10710348)
- [the compound co-treated with ADRA1B protein] results in increased expression of ACTA1 protein (PMID 11499749)
- [the compound co-treated with Isoproterenol] results in increased expression of ACTA1 mRNA (PMID 10710348)
- [the compound results in increased activity of ITPR2 protein] which results in increased expression of ACTA1 mRNA (PMID 15201137)
- ADCY5 protein results in increased susceptibility to the compound (PMID 12869393)
- ADRA1B protein results in increased susceptibility to the compound (PMID 11499749)
- [the compound co-treated with ADRA1B protein] results in decreased expression of ATP2A2 protein (PMID 11499749)
- [the compound co-treated with ADRA1B protein] results in decreased expression of NPY protein (PMID 11499749)
- [the compound co-treated with ADRA1B protein] results in increased expression of GRK2 protein (PMID 11499749)
- [the compound co-treated with ADRA1B protein] results in increased expression of NPPA protein (PMID 11499749)
- ADRA1D affects the susceptibility to the compound (PMID 11901185)
- ADRA2B protein affects the susceptibility to the compound (PMID 16815979)
- ADRA2B protein affects the susceptibility to [the compound co-treated with Acetylcholine] (PMID 16815979)
- AGTR2 protein affects the susceptibility to the compound (PMID 11714657)
- Cyclosporine inhibits the reaction [the compound results in increased phosphorylation of AKT1 protein] (PMID 10679475)
- ANGPT1 protein inhibits the reaction [the compound results in increased expression of MYH7 mRNA] (PMID 18502941)
- ANGPT1 protein inhibits the reaction [the compound results in increased expression of NPPA mRNA] (PMID 18502941)
- ANGPT1 protein inhibits the reaction [the compound results in increased expression of NPPB mRNA] (PMID 18502941)
- the compound affects the reaction [ANGPT1 protein results in increased expression of ILK protein] (PMID 18502941)
- APOE protein affects the susceptibility to the compound (PMID 17899169)
- BDKRB2 affects the susceptibility to the compound (PMID 10614985)
- CALCA protein affects the susceptibility to the compound (PMID 11728430)
- Sodium, Dietary affects the reaction [CAV1 protein results in increased susceptibility to the compound] (PMID 18178722)
- 2-(2-amino-3-methoxyphenyl)-4H-1-benzopyran-4-one inhibits the reaction [the compound results in increased expression of CCN1 mRNA] (PMID 15117851)
- calphostin C inhibits the reaction [the compound results in increased expression of CCN1 mRNA] (PMID 15117851)
- chelerythrine inhibits the reaction [the compound results in increased expression of CCN1 mRNA] (PMID 15117851)
- DGKE protein inhibits the reaction [the compound results in increased abundance of Diglycerides] (PMID 18487437)
- DGKE protein inhibits the reaction [the compound results in increased localization of PRKCA protein] (PMID 18487437)
- DGKE protein inhibits the reaction [the compound results in increased localization of PRKCE protein] (PMID 18487437)
- DGKZ protein inhibits the reaction [the compound results in increased abundance of Diglycerides] (PMID 16380548)
- DGKZ protein inhibits the reaction [the compound results in increased expression of NPPA mRNA] (PMID 16380548)
- Atorvastatin inhibits the reaction [the compound results in increased expression of and results in increased phosphorylation of and results in increased activity of EGFR protein] (PMID 18360054)
- the compound results in increased expression of and results in increased phosphorylation of and results in increased activity of EGFR protein (PMID 18360054)
- EGR1 protein affects the reaction [[Isoproterenol co-treated with the compound] results in increased expression of SLC8A1 mRNA] (PMID 15621046)
- EGR1 protein affects the reaction [[Isoproterenol co-treated with the compound] results in increased expression of SLC8A1 protein] (PMID 15621046)
- EGR1 protein affects the reaction [[the compound co-treated with Isoproterenol] results in increased expression of JUN mRNA] (PMID 10710348)
- EGR1 protein affects the reaction [[the compound co-treated with Isoproterenol] results in increased expression of NAB2 mRNA] (PMID 10710348)
- EGR1 protein affects the reaction [[the compound co-treated with Isoproterenol] results in increased expression of NPPA mRNA] (PMID 10710348)
- EGR1 protein affects the reaction [[the compound co-treated with Isoproterenol] results in increased expression of SP1 mRNA] (PMID 10710348)
- ESR1 protein affects the susceptibility to [Lipopolysaccharides co-treated with the compound] (PMID 17158209)
- ESR1 protein affects the susceptibility to [Lipopolysaccharides co-treated with the compound co-treated with Acetylcholine] (PMID 17158209)
- ESR1 protein affects the susceptibility to [Lipopolysaccharides co-treated with the compound co-treated with Nitroprusside] (PMID 17158209)
- FBN1 protein affects the reaction [the compound results in increased secretion of Epoprostenol metabolite] (PMID 17641673)
- FBN1 protein affects the reaction [the compound results in increased secretion of Thromboxane A2 metabolite] (PMID 17641673)
- FBN1 protein affects the reaction [PTGS1 protein affects the susceptibility to the compound] (PMID 17641673)
- [the compound co-treated with Isoproterenol] results in increased expression of FOS mRNA (PMID 10710348)
- U 0126 inhibits the reaction [the compound results in increased expression of FOS mRNA] (PMID 12729908)
- [the compound co-treated with Isoproterenol] results in increased expression of GATA4 mRNA (PMID 10710348)
- the compound promotes the reaction [Ethylene Dibromide results in increased activity of GGT1 protein] (PMID 12628311)
- GLA protein affects the susceptibility to the compound (PMID 18565198)
- [the compound results in increased activity of PRKD1 protein] which affects the localization of HDAC5 protein (PMID 19124542)
- HEY2 protein inhibits the reaction [the compound results in increased expression of MYH7 mRNA] (PMID 16603706)
- HEY2 protein inhibits the reaction [the compound results in increased expression of NPPA mRNA] (PMID 16603706)
- HEY2 protein inhibits the reaction [the compound results in increased expression of NPPB mRNA] (PMID 16603706)
- HEY2 protein results in decreased susceptibility to the compound (PMID 16603706, 20001863)
- IER3 protein results in decreased susceptibility to the compound (PMID 11934837)
- [the compound results in increased activity of ITPR2 protein] which results in increased expression of NPPA mRNA (PMID 15201137)
- [the compound co-treated with Isoproterenol] results in increased expression of JUN mRNA (PMID 10710348)
- JUND protein inhibits the reaction [the compound results in increased expression of NPPA mRNA] (PMID 16690042)
- [MAOB protein co-treated with MAOA protein] affects the susceptibility to the compound (PMID 11834493)
- 2-(2-amino-3-methoxyphenyl)-4H-1-benzopyran-4-one inhibits the reaction [the compound results in increased phosphorylation of MAPK1 protein] (PMID 17306214)
- Atorvastatin inhibits the reaction [the compound results in increased phosphorylation of and results in increased activity of MAPK1 protein] (PMID 18360054)
- bisindolylmaleimide I inhibits the reaction [the compound results in increased phosphorylation of MAPK1 protein] (PMID 17306214)
- NPY5R protein affects the reaction [NPY protein promotes the reaction [the compound results in increased phosphorylation of MAPK1 protein]] (PMID 10660688)
- NPY protein promotes the reaction [the compound results in increased phosphorylation of MAPK1 protein] (PMID 10660688)
- Pertussis Toxin inhibits the reaction [the compound results in increased phosphorylation of MAPK1 protein] (PMID 10660688)
- the compound results in increased phosphorylation of and results in increased activity of MAPK1 protein (PMID 11739382, 18360054)
- Prazosin inhibits the reaction [the compound results in increased phosphorylation of MAPK1 protein] (PMID 11804996, 17306214)
- RTKI cpd inhibits the reaction [the compound results in increased phosphorylation of and results in increased activity of MAPK1 protein] (PMID 18360054)
- Tetradecanoylphorbol Acetate inhibits the reaction [NPY protein promotes the reaction [the compound results in increased phosphorylation of MAPK1 protein]] (PMID 10660688)
- Tetradecanoylphorbol Acetate inhibits the reaction [the compound results in increased phosphorylation of MAPK1 protein] (PMID 10660688)
- U 0126 inhibits the reaction [the compound results in increased phosphorylation of MAPK1 protein] (PMID 12729908)
- MAPK10 protein affects the reaction [MAPK9 protein affects the susceptibility to the compound] (PMID 16949803)
- 2-(2-amino-3-methoxyphenyl)-4H-1-benzopyran-4-one inhibits the reaction [the compound results in increased phosphorylation of MAPK3 protein] (PMID 17306214)
- Atorvastatin inhibits the reaction [the compound results in increased phosphorylation of and results in increased activity of MAPK3 protein] (PMID 18360054)
- bisindolylmaleimide I inhibits the reaction [the compound results in increased phosphorylation of MAPK3 protein] (PMID 17306214)
- NPY5R protein affects the reaction [NPY protein promotes the reaction [the compound results in increased phosphorylation of MAPK3 protein]] (PMID 10660688)
- NPY protein promotes the reaction [the compound results in increased phosphorylation of MAPK3 protein] (PMID 10660688)
- Pertussis Toxin inhibits the reaction [the compound results in increased phosphorylation of MAPK3 protein] (PMID 10660688)
- the compound results in increased phosphorylation of and results in increased activity of MAPK3 protein (PMID 11739382, 18360054)
- Prazosin inhibits the reaction [the compound results in increased phosphorylation of MAPK3 protein] (PMID 11804996, 17306214)
- RTKI cpd inhibits the reaction [the compound results in increased phosphorylation of and results in increased activity of MAPK3 protein] (PMID 18360054)
- Tetradecanoylphorbol Acetate inhibits the reaction [NPY protein promotes the reaction [the compound results in increased phosphorylation of MAPK3 protein]] (PMID 10660688)
- Tetradecanoylphorbol Acetate inhibits the reaction [the compound results in increased phosphorylation of MAPK3 protein] (PMID 10660688)
- U 0126 inhibits the reaction [the compound results in increased phosphorylation of MAPK3 protein] (PMID 12729908)
- MAPK9 protein affects the susceptibility to the compound (PMID 16949803)
- Go 6976 inhibits the reaction [the compound results in increased activity of MEF2C protein] (PMID 19124542)
- MMP2 protein affects the susceptibility to [the compound co-treated with Oxygen deficiency] (PMID 16980344)
- MOV10L1 protein promotes the reaction [the compound results in increased expression of NPPA mRNA] (PMID 12754203)
- MYBPC3 gene mutant form results in increased susceptibility to [Isoproterenol co-treated with the compound] (PMID 22076249)
- [the compound co-treated with Isoproterenol] results in increased expression of MYH7 mRNA (PMID 10710348)
- MYOZ2 protein inhibits the reaction [the compound results in increased expression of RCAN1 protein] (PMID 18025526)
- MYOZ2 protein results in decreased susceptibility to the compound (PMID 18025526)
- [the compound co-treated with Isoproterenol] results in increased expression of NAB1 mRNA (PMID 10710348)
- [the compound co-treated with Isoproterenol] results in increased expression of NAB2 mRNA (PMID 10710348)
- [NPPA protein results in increased activity of NPR1 protein] promotes the reaction [the compound results in increased localization of NFATC3 protein] (PMID 15939815)
- U 0126 inhibits the reaction [the compound results in increased expression of NFIL3 mRNA] (PMID 12729908)
- [the compound co-treated with Isoproterenol] results in increased expression of NKX2-5 mRNA (PMID 10710348)
- NOS2 protein affects the susceptibility to the compound (PMID 11498454)
- NOS2 protein affects the susceptibility to [the compound co-treated with Acetylcholine] (PMID 11498454)
- NOS2 protein affects the susceptibility to [the compound co-treated with Adenosine Diphosphate] (PMID 11498454)
- NOS2 protein affects the susceptibility to [the compound co-treated with Calcimycin] (PMID 11498454)
- NOS2 protein affects the susceptibility to [the compound co-treated with Nitroprusside] (PMID 11498454)
- NOS3 protein affects the susceptibility to the compound (PMID 17403420)
- NOS3 protein results in decreased susceptibility to the compound (PMID 15381055)
- NOX5 protein affects the susceptibility to the compound (PMID 18556569)
- [the compound co-treated with Isoproterenol] results in increased expression of NPPA mRNA (PMID 10710348)
- NR1I2 protein affects the susceptibility to the compound (PMID 17159084)
- U 0126 inhibits the reaction [the compound results in increased expression of PER1 mRNA] (PMID 12729908)
- U 0126 inhibits the reaction [the compound results in increased expression of PER2 mRNA] (PMID 12729908)
- PKD1 protein affects the susceptibility to the compound (PMID 18679710)
- Diglycerides affects the reaction [the compound results in increased localization of PRKCA protein] (PMID 18487437)
- Diglycerides affects the reaction [the compound results in increased localization of PRKCE protein] (PMID 18487437)
- PTGS1 protein affects the susceptibility to the compound (PMID 17641673)
- RASSF1 protein results in decreased susceptibility to the compound (PMID 19652091)
- REN1 protein affects the susceptibility to the compound (PMID 17679040)
- RGS2 protein affects the susceptibility to the compound (PMID 17644703)
- Propranolol inhibits the reaction [[Isoproterenol co-treated with the compound] results in increased expression of SLC8A1 protein] (PMID 15621046)
- [the compound co-treated with Isoproterenol] results in increased expression of SP1 mRNA (PMID 10710348)

Compound: Phenylephrine (MeSH D010656)
